hydrosulfide (Homo sapiens): relations recorded in Recon X
These relations were computed from reaction records, so a cited paper may support only one of the underlying steps.

hydrosulfide is produced from L-cysteine [PMID 629532, 10212249]; hydroxidodioxidosulfidosulfate(1-) [PMID 1119805, 2383427].
hydrosulfide is used to produce L-cysteine [PMID 629532, 681363, 10212249].
hydrosulfide reacts with L-serine [PMID 681363]; ammonium [PMID 629532, 10212249]; pyruvate [PMID 629532, 10212249].